Cellular and molecular mechanism of actions of polymersomes loaded with IL-6 receptor (IL-6R) blockers and DNA demethylation inhibitors against COVID-19 infection
COVID-19 infection and nanomedicine applications for development of vaccines and therapeutics: An overview and future perspectives based on polymersomes. Mohammad A.I. Al-Hatamleh, et al. Eur J Pharmacol. 2021 Feb 3 ;896:173930-173930. PMC7857087, Fig. 6

Potential cellular and molecular mechanism of actions of polymersomes loaded with IL-6 receptor (IL-6R) blockers and DNA demethylation inhibitors against COVID-19 infection. Polymersomes will be synthesized, loaded with IL-6 receptor blockers and DNA demethylation inhibitors, and then functionalized with specific ligands to target cells expressing IL-6. IL-6 receptor blockers (e.g., a monoclonal antibody-based drug) would block the IL-6 receptor signaling pathway, while demethylation inhibitors might lead to epigenetic alteration, resulting in decreased expression of IL-6 receptor gene, thus downregulating IL-6 receptor in the targeted cell. Therefore, co-administration of these two therapeutics might cause effective synergistic effects to calm down the cytokine storm, which results mainly from the interaction of IL-6 and its receptor. The ADAMs (A disintegrin and metalloproteinases) are a family of transmembrane proteins that responsible for cleaving membrane-bound IL-6 receptor, resulting in soluble IL-6 receptor. Glycoprotein 130 (gp130) is a receptor for IL-6/sIL-6 receptor complex.

Possible Homo sapiens genes, matched automatically to the figure's text: IL6, IL6R, ADAM17
